Pathway figure: MDSCs expansion is regulated by several factors in vivo microenvironment
Paper: Myeloid-Derived Suppressor Cells as a Regulator of Immunity in Organ Transplantation. Tsukasa Nakamura, et al. Int J Mol Sci. 2018 Aug;19(8):2357. PMC6121658, F1
Candidate Homo sapiens genes, from OCR of the figure and alias matching: IL33, ST2, AHR, MTOR, STAT3

Caption: MDSCs expansion is regulated by several factors in vivo microenvironment. This figure summarizes possible MDSCs inducers described in the context of transplantation and their signaling pathways. RAS is a target GTPase of CSF, TGF-β, or IL-6. mTOR inhibitor, rapamycin, paradoxically activates the RAS/RAF/MEK/ERK pathway. This pathway locates at a downstream of IL-33 and Steroid signaling pathways. Both cyclosporin and TCDD induce IDO through NFAT and aryl hydrocarbon receptor, respectively. The STAT 3 is mainly involved in MDSCs expansion as well as IDO expression. MDSCs, myeloid-derived suppressor cells; CSF, colony stimulating factor; IDO, indoleamine-2,3-dioxygenase; TCDD, 2,3,7,8-tetrachlorodibenzo-p-dioxin; NFAT, nuclear factor of activated T cells; STAT, signal transducer and activator of transcription.
